Relations of Homo sapiens SLC9A1 in PhosphoSitePlus, through Pathway Commons

SLC9A1 has its phosphorylation controlled by AKT1 [PMID 10400637, 16475831, 18088087, 18578522, 18669648, 18757828 and 37 more]; BRAF [PMID 25578862, 27555478]; MAPK1 [PMID 11604491, 15253667, 17209041, 18088087, 18180459, 18669648 and 34 more]; MAPK14 [PMID 9776729, 11604491, 18669648, 18701649, 20068231, 23602949 and 4 more]; PRKCD [PMID 18757828, 20026127, 33655882]; ROCK1 [PMID 25578862, 27555478]; ROCK2 [PMID 25578862, 27555478]; RPS6KA1 [PMID 10400637, 18088087, 18578522, 18669648, 18757828, 19664994 and 34 more].
SLC9A1 has its state changed by ROCK1 [PMID 9707430, 12397581, 25578862, 27555478]; ROCK2 [PMID 9707430, 12397581, 25578862, 27555478].